vofopitant
Homo sapiens, Comparative Toxicogenomics Database, MeSH C103207

Vofopitant binds to protein:
- TACR1 (PMID 21229983)

Interactions in context:
- casopitant inhibits the reaction [vofopitant binds to TACR1 protein] (PMID 21229983)
